MNXR180394: Sedoheptulose 1,7 Bisphosphate Aldolase

Reaction: D-erythrose 4-phosphate + dihydroxyacetone phosphate = Cytosolic Sedoheptulose 1,7 Bisphosphate
Not balanced or not checked.
EC numbers: 4.1.2.13 (fructose-bisphosphate aldolase)

The same reaction in each source database:
- ModelSEED rxn33866 (Sedoheptulose 1,7 Bisphosphate Aldolase; JM_Cre_95): Glycerone-phosphate + D-Erythrose4-phosphate = Cytosolic Sedoheptulose 1,7 Bisphosphate
